RSC2 (SGD:S000004349)
GO-CAM causal activity model. Organism: Saccharomyces cerevisiae S288C.

Annotated activities:
- RSC2 acts in double-strand break repair via homologous recombination [mutant phenotype: PMID 16024655]
- RSC2 acts in transcription elongation by RNA polymerase II [direct assay: PMID 17081996]
- RSC2 acts in nucleosome disassembly [direct assay: PMID 16492771]
- RSC2 acts in UV-damage excision repair [mutant phenotype: PMID 24360959]
- RSC2 acts in chromosome segregation [genetic interaction: PMID 14729968]
- RSC2 acts in double-strand break repair via nonhomologous end joining [physical interaction: PMID 15870268]
- RSC2 acts in chromatin remodeling [direct assay: PMID 12183366]
- RSC2 acts in sister chromatid cohesion [mutant phenotype: PMID 14729968]
Other statements:
- RSC2 (part of RSC-type complex) [direct assay: PMID 12183366]